DNAJB6
Organism: Homo sapiens
Identifier: O75190
Protein name: DnaJ homolog subfamily B member 6

Regulation collected from pathway and interaction resources:
- MYC (Myc proto-oncogene protein) activates DNAJB6 [SPIKE; PMID 17093053]
- AR (Androgen receptor) regulates transcription of DNAJB6 [HTRIdb; PMID 20610535]
- ZNF263 (Zinc finger protein 263) regulates transcription of DNAJB6 [PAZAR, ReMap, DoRothEA confidence B; PMID 19887448]
- Binding partners, no direction known: BRMS1 [HPRD, Lit-BM-17, SPIKE; PMID 16919237, 17145710]; HSPA8 [HINT, Lit-BM-17, SPIKE; PMID 10954706, 35271311, 25036637]; KRT18 [HPRD, IntAct, Lit-BM-17, SPIKE; PMID 10954706, 16189514]; MLF1 [HINT, IntAct, Lit-BM-17; PMID 33961781, 23414517, 25036637, 26186194]; MLF2 [IntAct, Lit-BM-17; PMID 23414517, 25036637]

Intercellular roles and location: intracellular